DCBLD1 (discoidin, CUB and LCCL domain containing 1)
Signalling relations curated in SPIKE. Organism: Homo sapiens.

Interacts with: PDIA3 (IP) [PMID 17170699]